pomegranate fruit rind
Cyprinus carpio, Comparative Toxicogenomics Database, MeSH C000712310

Interactions in context:
- pomegranate fruit rind inhibits the reaction [bisphenol A results in decreased activity of ACHE protein] (PMID 39244053)
- pomegranate fruit rind inhibits the reaction [bisphenol A results in increased expression of CASP3A mRNA] (PMID 39244053)
- pomegranate fruit rind inhibits the reaction [bisphenol A results in decreased activity of CAT protein] (PMID 39244053)
- pomegranate fruit rind inhibits the reaction [bisphenol A results in increased expression of FAS mRNA] (PMID 39244053)

Effects on cell and tissue processes:
- pomegranate fruit rind inhibits the reaction [bisphenol A results in increased DNA catabolic process, endonucleolytic], in Brain (PMID 39244053)
- pomegranate fruit rind inhibits the reaction [[bisphenol A affects glutathione metabolic process] which results in decreased abundance of Glutathione], in Brain (PMID 39244053)
- pomegranate fruit rind inhibits the reaction [bisphenol A results in decreased lysozyme activity], in Serum (PMID 39244053)
- pomegranate fruit rind inhibits the reaction [[bisphenol A affects reactive oxygen species metabolic process] which results in increased abundance of Reactive Oxygen Species], in Brain (PMID 39244053)
- pomegranate fruit rind inhibits the reaction [bisphenol A results in decreased superoxide dismutase activity], in Brain (PMID 39244053)
